HNF4A (hepatocyte nuclear factor 4, alpha)
Signalling relations curated in SPIKE. Organism: Homo sapiens.

- Downstream: HNF4A regulates (effect not stated) SELENOP by transcription regulation [Grigo 2008, PMID 18163890]
- Downstream: HNF4A regulates (effect not stated) PROS1 by transcription regulation [Grigo 2008, PMID 18163890]
- Downstream: HNF4A regulates (effect not stated) PPARA by transcription regulation [Pineda Torra 2002, PMID 11981036]
- Downstream: HNF4A regulates (effect not stated) NELL2 by transcription regulation [Grigo 2008, PMID 18163890]
- Downstream: HNF4A regulates (effect not stated) MTTP by transcription regulation [Hagan 1994, PMID 7961826]
- Downstream: HNF4A regulates (effect not stated) MST1 by transcription regulation [Waltz 1996, PMID 8621550]
- Downstream: HNF4A regulates (effect not stated) ALDH6A1 by transcription regulation [Grigo 2008, PMID 18163890]
- Downstream: HNF4A regulates (effect not stated) MME by transcription regulation [Grigo 2008, PMID 18163890]
- Downstream: HNF4A regulates (effect not stated) LCT by transcription regulation [Lewinsky 2005, PMID 16301215]
- Downstream: HNF4A regulates (effect not stated) ALDOB by transcription regulation [Ho Sui 2005, PMID 15933209]
- Downstream: HNF4A regulates (effect not stated) AMBP by transcription regulation [Rouet 1995, PMID 7533900]
- Downstream: HNF4A regulates (effect not stated) ANK3 by transcription regulation [Grigo 2008, PMID 18163890]
- Downstream: HNF4A regulates (effect not stated) APOA1 by transcription regulation [Chan 1993, PMID 8464705] [Tzameli 1996, PMID 8626539]
- Downstream: HNF4A regulates (effect not stated) AGT by transcription regulation [Yanai 1999, PMID 10574924]
- Downstream: HNF4A regulates (effect not stated) ALDH2 by transcription regulation [Stewart 1998, PMID 9765594]
- Downstream: HNF4A regulates (effect not stated) APOA2 by transcription regulation [Ladias 1992, PMID 1639815]
- Downstream: HNF4A regulates (effect not stated) APOA4 by transcription regulation [Carriere 2005, PMID 15583007] [Ktistaki 1994, PMID 7984419]
- Downstream: HNF4A regulates (effect not stated) APOB by transcription regulation [Antes 2000, PMID 10859308] [Ho Sui 2005, PMID 15933209]
- Downstream: HNF4A regulates (effect not stated) APOC2 by transcription regulation [Kardassis 1998, PMID 9651383]
- Downstream: HNF4A regulates (effect not stated) AFP by transcription regulation [Nakabayashi 2004, PMID 15144905]
- Downstream: HNF4A regulates (effect not stated) ACADM by transcription regulation [Carter 1993, PMID 8314750]
- Downstream: HNF4A regulates (effect not stated) DSC2 by transcription regulation [Grigo 2008, PMID 18163890]
- Downstream: HNF4A regulates (effect not stated) EPHX2 by transcription regulation [Grigo 2008, PMID 18163890]
- Downstream: HNF4A regulates (effect not stated) F2 by transcription regulation [Ceelie 2003, PMID 12911579]
- Downstream: HNF4A regulates (effect not stated) F7 by transcription regulation [Arbini 1997, PMID 8978290]
- Downstream: HNF4A regulates (effect not stated) F9 by transcription regulation [Naka 1996, PMID 8562402]
- Downstream: HNF4A regulates (effect not stated) F10 by transcription regulation [Hung 2001, PMID 11159521] [Miao 1992, PMID 1313796]
- Downstream: HNF4A regulates (effect not stated) VEGFD by transcription regulation [Schafer 2008, PMID 18199540]
- Downstream: HNF4A regulates (effect not stated) FMO1 by transcription regulation [Luo 2001, PMID 11723251]
- Downstream: HNF4A regulates (effect not stated) G6PC1 by transcription regulation [Krivan 2001, PMID 11544200] [Rhee 2003, PMID 12651943] [Ho Sui 2005, PMID 15933209]
- Downstream: HNF4A regulates (effect not stated) GHR by transcription regulation [Goodyer 2008, PMID 17991764]
- Downstream: HNF4A regulates (effect not stated) GUCY2C by transcription regulation [Swenson 1999, PMID 10070050]
- Downstream: HNF4A regulates (effect not stated) SERPINC1 by transcription regulation [Tremp 1995, PMID 7758957]
- Downstream: HNF4A regulates (effect not stated) BPHL by transcription regulation [Grigo 2008, PMID 18163890]
- Downstream: HNF4A regulates (effect not stated) APOC3 by transcription regulation [Sladek 1990, PMID 2279702] [Ktistaki 1994, PMID 7984419]
- Downstream: HNF4A regulates (effect not stated) CYP2C9 by transcription regulation [Kawashima 2006, PMID 16540586]
- Downstream: HNF4A regulates (effect not stated) CYP2D6 by transcription regulation [Cairns 1996, PMID 8810289]
- Downstream: HNF4A regulates (effect not stated) CDKN1A by transcription regulation [Grigo 2008, PMID 18163890]
- Downstream: HNF4A regulates (effect not stated) AKR1C4 by transcription regulation [Ozeki 2002, PMID 12220531] [Ozeki 2001, PMID 11284743]
- Downstream: HNF4A regulates (effect not stated) CYP8B1 by transcription regulation [Zhang 2001, PMID 11535594] [Ho Sui 2005, PMID 15933209]
- Downstream: HNF4A regulates (effect not stated) CYP3A4 by transcription regulation [Matsumura 2004, PMID 14742674] [Tirona 2003, PMID 12514743]
- Downstream: HNF4A regulates (effect not stated) CYP7A1 by transcription regulation [Krivan 2001, PMID 11544200] [Ho Sui 2005, PMID 15933209] [Crestani 1998, PMID 9799805]
- Downstream: HNF4A regulates (effect not stated) RPS6KA6 by transcription regulation [Niehof 2005, PMID 15615695]
- Downstream: HNF4A regulates (effect not stated) UGT1A6 by transcription regulation [Aueviriyavit 2007, PMID 17965524]
- Downstream: HNF4A regulates (effect not stated) UGT1A9 by transcription regulation [Aueviriyavit 2007, PMID 17965524]
- Downstream: HNF4A regulates (effect not stated) TASP1 by transcription regulation [Niehof 2008, PMID 18395097]
- Downstream: HNF4A regulates (effect not stated) ACOT13 by transcription regulation [Grigo 2008, PMID 18163890]
- Downstream: HNF4A regulates (effect not stated) PAK5 by transcription regulation [Niehof 2005, PMID 15615695]
- Downstream: HNF4A regulates (effect not stated) EPS15L1 by transcription regulation [Niehof 2008, PMID 18395097]
- Downstream: HNF4A regulates (effect not stated) EFHD1 by transcription regulation [Grigo 2008, PMID 18163890]
- Downstream: HNF4A regulates (effect not stated) APOA5 by transcription regulation [Prieur 2005, PMID 16051671]
- Downstream: HNF4A regulates (effect not stated) NR0B2 by transcription regulation [Shih 2001, PMID 11679424]
- Downstream: HNF4A regulates (effect not stated) NR1I2 by transcription regulation [Iwazaki 2008, PMID 18305375]
- Downstream: HNF4A regulates (effect not stated) TGFA by transcription regulation [Grigo 2008, PMID 18163890]
- Downstream: HNF4A regulates (effect not stated) TTR by transcription regulation [Krivan 2001, PMID 11544200]
- Downstream: HNF4A regulates (effect not stated) SLC22A1 by transcription regulation [Saborowski 2006, PMID 16436500]
- Downstream: HNF4A regulates (effect not stated) HNF1A by transcription regulation [Gragnoli 1997, PMID 9313764]
- Downstream: HNF4A regulates (effect not stated) SHBG by transcription regulation [Janne 1998, PMID 9852068]
- Downstream: HNF4A regulates (effect not stated) ADAMTS1 by transcription regulation [Grigo 2008, PMID 18163890]
- Downstream: HNF4A regulates (effect not stated) PRPF3 by transcription regulation [Niehof 2008, PMID 18395097]
- Downstream: HNF4A regulates (effect not stated) PROZ by transcription regulation [Sugawara 2007, PMID 17958743]
- Interacts with: STK16 (Y2H) [PMID 17145710, 17353931]; RB1 [PMID 15767262]; NCOA1 [PMID 9812974]; SUB1 [PMID 11741883]; PROX1 [PMID 16488887]; PPARGC1B [PMID 11733490]; NCOA3 (IP) [PMID 16713569]; NR0B2 [PMID 10594021, 14672953]; EXT2 (Y2H) [PMID 17145710, 17353931]; PPARA [PMID 10744771, 15067378]; MED1 [PMID 12089346, 12101254]; PRKACA [PMID 9234678]; MED24 [PMID 12101254]; MED16 [PMID 12101254]; AR [PMID 12944908]; VDR [PMID 19106115]; MED14 [PMID 12089346, 12101254]; PABPC4 (Y2H) [PMID 17145710, 17353931]; RAD50 (Y2H) [PMID 17145710, 17353931]; MED17 [PMID 12101254]; MED23 [PMID 12089346]; MED7 [PMID 12101254]; MED21 [PMID 12101254]; ZNHIT3 [PMID 11916906]; ACP5 [PMID 12101254]
- Interacts with: FOXO1 [PMID 12519792]; NOTCH2 [PMID 15226394]; NR0B1 [PMID 19651776]; CBX4 [PMID 10882111]; SREBF2 (IP) [PMID 12855700, 16713569, 19179483]; SREBF1 [PMID 12855700, 19179483]; SRC (IP) [PMID 16713569]; SNCG (Y2H) [PMID 17145710, 17353931]; SP1 (IP) [PMID 16713569]; MED10 [PMID 12101254]; TBP [PMID 9792714]; MYC [PMID 17885207]; TADA2A [PMID 9792714]; TAF6 [PMID 9792714]; TAF9 [PMID 9792714]; NR2F1 [PMID 10574924]; NR2F2 [PMID 18474611]; NR2C2 [PMID 12522137]; TP53 (IP) [PMID 11818510, 16713569, 16895524]; CREBBP (IP) [PMID 10085149, 16713569]; EP300 (IP) [PMID 16713569]; CTNNB1 [PMID 12944908]; NCOA2 [PMID 9812974]; CITED2 [PMID 17932483]; MAPK14 [PMID 17317687]
- Interacts with: RXRA [PMID 10744771, 11027556]; GTF2B [PMID 8657158, 9792714]; SMAD4 [PMID 12631740]; SMAD3 [PMID 12631740]; IFRD1 [PMID 9792714, 17317687]; IFNGR2 [PMID 11368795]; CCNDBP1 [PMID 10915743]